citrate dehydrogenase (3-isopropylmalate dehydrogenase 1, chloroplastic, IMDH1, UniProt Q9SA14)

Organism: Arabidopsis thaliana
EC: 1.1.1.85
Copies in the complex: 2

Function:
Catalyzes the oxidation of 3-carboxy-2-hydroxy-4-methylpentanoate (3-isopropylmalate) to 3-carboxy-4-methyl-2-oxopentanoate. The product decarboxylates to 4-methyl-2 oxopentanoate.

Reactions catalysed:
D-threo-Isocitric acid + NADP => Carbon dioxide + NADPH + Oxoglutaric acid